Relations of Homo sapiens CDK14 in Comparative Toxicogenomics Database, through Pathway Commons
Gene-to-gene relations here were derived automatically, often by joining two papers through a shared chemical. They need not mean that one gene acts on the other.

CDK14 has its expression controlled by INS [PMID 28628672]; TGFB1 [PMID 30165855].
CDK14 has its state changed by AQP7 [PMID 11972053, 32406909]; AQP9 [PMID 11972053, 19341753, 32406909]; AS3MT [PMID 28537708, 32406909]; CTSL [PMID 23968587, 32406909]; GSTO1 [PMID 16930657, 32406909]; PNP [PMID 12928150, 19248796, 32406909]; SLCO1B1 [PMID 16479312, 32406909].
CDK14 is affected by 17beta-estradiol [PMID 30165855]; 3-Nitrobenzanthrone [PMID 34036453]; 3-isobutyl-1-methyl-7H-xanthine [PMID 28628672]; 4,4'-sulfonyldiphenol [PMID 28628672]; CGP 52608 [PMID 28238834]; O-methyleugenol [PMID 32234424]; aflatoxin B1 [PMID 20106945, 22100608, 27153756]; all-trans-retinoic acid [PMID 21934132, 33167477]; aristolochic acid A [PMID 33212167]; arsenite(3-) [PMID 32406909]; benzo[a]pyrene [PMID 15894712, 20064835, 20106945, 21569818, 22316170, 27901495 and 1 more]; benzo[e]pyrene [PMID 30157460]; bisphenol A [PMID 31601247]; cisplatin [PMID 27392435]; coumarin [PMID 35688186]; cyclosporin A [PMID 22147139, 27989131]; dexamethasone [PMID 28628672]; formaldehyde [PMID 23649840]; geldanamycin [PMID 26705709]; indometacin [PMID 28628672]; mercury dichloride [PMID 27188386]; methapyrilene [PMID 30157460]; nickel sulfate [PMID 22714537]; ochratoxin A [PMID 29098329]; ozone [PMID 35430440].
CDK14 is affected by paracetamol [PMID 21420995]; potassium chromate [PMID 22714537]; sodium arsenite [PMID 34032870]; temozolomide [PMID 31758290]; thimerosal [PMID 27188386]; torcetrapib [PMID 23228038]; trichostatin A [PMID 26272509]; valproic acid [PMID 25979313, 26272509, 29154799]; vorinostat [PMID 27188386].
CDK14 is in a complex with G3BP1; RORA.